MNXR167869: ginsenosidase type IV

Reaction: (20S)-ginsenoside Rg1 (MNXM105363) + D-xylose (MNXM169454) = (20S)-ginsenoside R1 (MNXM739206) + H2O (WATER)
Mass and charge balanced.
Compounds:
- (20S)-ginsenoside Rg1 (MNXM105363; chebi:67987), C42H72O14, charge 0, SMILES CC(C)=CCC[C@](C)(O[C@@H]1O[C@H](CO)[C@@H](O)[C@H](O)[C@H]1O)[C@H]1CC[C@]2(C)[C@@H]1[C@H](O)C[C@@H]1[C@@]3(C)CC[C@H](O)C(C)(C)[C@@H]3[C@@H](O[C@@H]3O[C@H](CO)[C@@H](O)[C@H](O)[C@H]3O)C[C@]12C
- D-xylose (MNXM169454; chebi:53455), C5H10O5, charge 0, SMILES OC1OC[C@@H](O)[C@H](O)[C@H]1O
- (20S)-ginsenoside R1 (MNXM739206; chebi:77149), C47H80O18, charge 0, SMILES CC(C)=CCC[C@](C)(O[C@@H]1O[C@H](CO)[C@@H](O)[C@H](O)[C@H]1O)[C@H]1CC[C@]2(C)[C@@H]1[C@H](O)C[C@@H]1[C@@]3(C)CC[C@H](O)C(C)(C)[C@@H]3[C@@H](O[C@@H]3O[C@H](CO)[C@@H](O)[C@H](O)[C@H]3O[C@@H]3OC[C@@H](O)[C@H](O)[C@H]3O)C[C@]12C
- H2O (WATER; mnx:WATER), H2O, charge 0, SMILES [H]O[H]
EC numbers: 3.2.1.194 (ginsenosidase type IV)

The same reaction in each source database:
- Rhea 40767: (20S)-ginsenoside R1 + H2O = (20S)-ginsenoside Rg1 + D-xylose
